Organism: Homo sapiens

Ligands in cell-cell communication lists:
1. NTS (Neurotensin/neuromedin N): listed by Baccin 2019 (via LIANA), CellChatDB (via LIANA), CellChatDB v2, CellPhoneDB v5, CellTalkDB, Cellinker (via LIANA), ConnectomeDB2025, EMBRACE (via LIANA), Guide to Pharmacology (via LIANA), HPMR (via LIANA), LIANA consensus, LRdb, NeuronChatDB, NicheNet v1, NicheNet v2, OmniPath ligrecextra, Pavlicev 2017, Ramilowski 2015, connectomeDB2020, iTALK; NTS signalling; secreted signaling; KEGG: hsa04080; Signaling by Neurotensin; ligand-receptor; Neuropeptide; secreted ligand; literature supported; stimulation; PMID 11723247, 9851594, 11801734, 16087676
2. COPA (Coatomer subunit alpha): listed by NicheNet v1, NicheNet v2
3. (-)-Morphine: listed by MetaLinksDB; metabolite binding; score 382
4. 2-Arachidonyl Glycerol ether: listed by MetaLinksDB; metabolite binding; score 205
5. AGT (Angiotensinogen): listed by NicheNet v1; predicted
6. ANXA1 (Annexin A1): listed by NicheNet v1; predicted
7. APP (Amyloid-beta precursor protein): listed by NicheNet v1; predicted
8. AVP (Vasopressin-neurophysin 2-copeptin): listed by NicheNet v1; predicted
9. Acetaldehyde: listed by MetaLinksDB; metabolite binding; score 322
10. Acetylcholine: listed by MetaLinksDB; metabolite activation; score 921
11. Adenosine: listed by MetaLinksDB; metabolite binding; score 237
12. Alfentanil: listed by MetaLinksDB; metabolite binding; score 273
13. Amitriptyline: listed by MetaLinksDB; metabolite binding; score 286
14. Amoxapine: listed by MetaLinksDB; metabolite binding; score 214
15. Amphetamine: listed by MetaLinksDB; metabolite binding; score 521
16. Anandamide: listed by MetaLinksDB; metabolite binding; score 211
17. CCK (Cholecystokinin): listed by NicheNet v1; predicted
18. Carvedilol: listed by MetaLinksDB; metabolite binding; score 274
19. Chlorpromazine: listed by MetaLinksDB; metabolite binding; score 267
20. Ciprofloxacin: listed by MetaLinksDB; metabolite binding; score 282
21. Clenbuterol: listed by MetaLinksDB; metabolite binding; score 276
22. Cyclohexylamine: listed by MetaLinksDB; metabolite binding; score 307
23. D-Mannose: listed by MetaLinksDB; metabolite binding; score 322
24. Desipramine: listed by MetaLinksDB; metabolite binding; score 280
25. Dopamine: listed by MetaLinksDB; metabolite binding; score 274
26. EDN1 (Endothelin-1): listed by NicheNet v1; predicted
27. EDN2 (Endothelin-2): listed by NicheNet v1; predicted
28. EDN3 (Endothelin-3): listed by NicheNet v1; predicted
29. F2 (Prothrombin): listed by NicheNet v1; predicted
30. GAST (Gastrin): listed by NicheNet v1; predicted
31. GCG (Pro-glucagon): listed by NicheNet v1; predicted
32. GHRL (Appetite-regulating hormone): listed by NicheNet v1; predicted
33. GNRH1 (Progonadoliberin-1): listed by NicheNet v1; predicted
34. GRP (Gastrin-releasing peptide): listed by NicheNet v1; predicted
35. Glycine: listed by MetaLinksDB; metabolite binding; score 691
36. HCRT (Hypocretin neuropeptide precursor): listed by NicheNet v1; predicted
37. Histamine: listed by MetaLinksDB; metabolite binding; score 935; metabolite activation
38. KISS1 (Metastasis-suppressor KiSS-1): listed by NicheNet v1; predicted
39. KNG1 (Kininogen-1): listed by NicheNet v1; predicted
40. NMB (Neuromedin-B): listed by NicheNet v1; predicted
41. NMS (Neuromedin-S): listed by NicheNet v1; predicted
42. NMU (Neuromedin-U): listed by NicheNet v1; predicted
43. NPFF (Pro-FMRFamide-related neuropeptide FF): listed by NicheNet v1; predicted
44. NPS (Neuropeptide S): listed by NicheNet v1; predicted
45. Norepinephrine: listed by MetaLinksDB; metabolite binding; score 922
46. Nortriptyline: listed by MetaLinksDB; metabolite binding; score 286
47. OXT (Oxytocin-neurophysin 1 proprotein): listed by NicheNet v1; predicted
48. Oxymetazoline: listed by MetaLinksDB; metabolite binding; score 270
49. PA(16:0/16:0): listed by MetaLinksDB; metabolite binding; score 322
50. PE(16:0/16:0): listed by MetaLinksDB; metabolite binding; score 322
51. PMCH (Pro-MCH): listed by NicheNet v1; predicted
52. PROK1 (Prokineticin-1): listed by NicheNet v1; predicted
53. PROK2 (Prokineticin-2): listed by NicheNet v1; predicted
54. Palmitic acid: listed by MetaLinksDB; metabolite binding; score 945; metabolite activation
55. Polyoxyethylene 40 monostearate: listed by MetaLinksDB; metabolite binding; score 287
56. Prazosin: listed by MetaLinksDB; metabolite binding; score 366
57. Prostaglandin E1: listed by MetaLinksDB; metabolite binding; score 271
58. Prostaglandin E2: listed by MetaLinksDB; metabolite binding; score 928
59. QRFP (Orexigenic neuropeptide QRFP): listed by NicheNet v1; predicted
60. Retinal: listed by MetaLinksDB; metabolite binding; score 322
61. SAA1 (Serum amyloid A-1 protein): listed by NicheNet v1; predicted
62. Serotonin: listed by MetaLinksDB; metabolite binding; score 938
63. TAC1 (Protachykinin-1): listed by NicheNet v1; predicted
64. TAC3 (Tachykinin-3): listed by NicheNet v1; predicted
65. TRH (Pro-thyrotropin-releasing hormone): listed by NicheNet v1; predicted
66. Tamsulosin: listed by MetaLinksDB; metabolite binding; score 325
67. Thioproperazine: listed by MetaLinksDB; metabolite binding; score 275
68. Thromboxane A2: listed by MetaLinksDB; metabolite inhibition; score 921
69. Thymidine: listed by MetaLinksDB; metabolite binding; score 205
70. Trazodone: listed by MetaLinksDB; metabolite binding; score 209
71. Trehalose: listed by MetaLinksDB; metabolite binding; score 322
72. UTS2 (Urotensin-2): listed by NicheNet v1; predicted
73. UTS2B (Urotensin-2B): listed by NicheNet v1; predicted
74. Uridine 5'-diphosphate: listed by MetaLinksDB; metabolite binding; score 917
75. Valsartan: listed by MetaLinksDB; metabolite binding; score 417; metabolite activation
76. XCL1 (Lymphotactin): listed by NicheNet v1; predicted
77. XCL2 (Cytokine SCM-1 beta): listed by NicheNet v1; predicted
78. beta-Ionone: listed by MetaLinksDB; metabolite binding; score 322

Receptor: NTSR2
Protein name: Neurotensin receptor type 2